Characterised fungal biosynthetic genes: rugulosin A (FunBGCs)

Organism: Talaromyces sp. YE3016

Genes, in cluster order
- rugA (QZS37281.1): polyketide synthase RugA

References: PMID 34432466